cGAS-STING pathway activation by replicative stress
Replication Stress, DNA Damage, Inflammatory Cytokines and Innate Immune Response. Sandrine Ragu, et al. Genes (Basel). 2020 Apr;11(4):409. PMC7230342, F1

cGAS-STING pathway activation by replicative stress. Two different pathways can trigger cGAS-STING activation by replicative stress: (1) the formation of micronuclei and (2) the accumulation of replication fork-derived DNA in the cytoplasm. These events will trigger the activation of cGAS, which produces cGAMP, activating the STimulator of INterferon Genes (STING) protein. Once activated, STING recruits TBK1 that is then able to phosphorylate its different targets that include Interferon Regulatory Factor 3 (IRF3) and different members of the NF-κB signalling pathway. This culminates in an upregulation of pro-inflammatory factors.

Text mining of the figure suggests these Homo sapiens genes: IRF3, IFNA1, IFNA2, IFNA4, IFNA5, IFNA7, IFNA8, IFNA17, IFNB1, IFNA6, IFNA10, IFNA13, IFNA14, IFNA16, IFNA21, IFNW1, IFNK, NFKB1, NFKB2, REL, RELA, RELB, TBK1
